RPL7A (SGD:S000003044)
Organism: Saccharomyces cerevisiae S288C
Type: Gene Ontology causal activity model

Annotated activities:
- RPL7A acts in ribosomal large subunit biogenesis [PMID 23945946]
- RPL7A acts in maturation of LSU-rRNA [PMID 22893726]
- RPL7A acts in cytoplasmic translation [PMID 18782943]
- RPL7A has structural constituent of ribosome [PMID 18782943]
Other statements:
- RPL7A (located in cytoplasm) [PMID 19466602]
- RPL7A (part of cytosolic large ribosomal subunit) [PMID 18782943]